ZNF451 (zinc finger protein 451)
Homo sapiens, CollecTRI2

Regulator class: DNA-binding transcription factor
Content: signed links from curated resources and from text mining of abstracts (ExTRI2); counts in brackets are statements of an increase or a decrease

Activated targets (2):
- CCL5 (C-C motif chemokine ligand 5): ExTRI2 (3 up, 0 down); PMID 37342906
- TWIST2 (twist family bHLH transcription factor 2): ExTRI2 (2 up, 0 down); PMID 33791162

Repressed targets (2):
- SMAD4 (SMAD family member 4): GOA; PMID 24324267
- SMAD2 (SMAD family member 2): GOA; PMID 24324267
